sulfate activation for sulfonation (PWY-5340)

Organism: Pseudomonas aeruginosa PAO1
Source: PAMDB

Proteins
Sulfate adenylyltransferase subunit 1 (cysN, PA4442); Sulfate adenylyltransferase subunit 2 (cysD, PA4443); Adenylyl-sulfate kinase (cysC, PA1393)

Metabolites
Hydrogen ion; ADP; ATP; diphosphate; Sulfate; adenosine 5'-phosphosulfate; 3'-phosphoadenylyl-sulfate